factor 420 biosynthesis II (mycobacteria)

Organisms with evidence: Methanocaldococcus jannaschii, Mycobacterium tuberculosis variant bovis, Mycetohabitans rhizoxinica, Mycobacterium tuberculosis H37Rv, Methanothermobacter thermautotrophicus
Source: MetaCyc
The source copy stores no step order; order and directions below are inferred from shared metabolites.

Reactions in order:
1. S-adenosyl-L-methionine + 5-amino-6-(D-ribitylamino)uracil + L-tyrosine => 5-amino-5-(4-hydroxybenzyl)-6-(D-ribitylimino)-5,6-dihydrouracil + 2-iminoacetate + 5'-deoxyadenosine + L-methionine + 2 H+ (EC 2.5.1.147; RXN-19229)
   enzyme: 5-amino-6-(D-ribitylamino)uracil--L-tyrosine 4-methylphenol transferase [Methanocaldococcus jannaschii], encoded by cofH (MJ1431)
   enzyme: 5-amino-6-(D-ribitylamino)uracil--L-tyrosine 4-methylphenol transferase [Mycobacterium bovis], encoded by fbiC (BQ2027_MB1206)
   enzyme: 5-amino-6-(D-ribitylamino)uracil--L-tyrosine 4-methylphenol transferase [Mycetohabitans rhizoxinica], encoded by fbiC (E5ASS1)
2. S-adenosyl-L-methionine + 5-amino-5-(4-hydroxybenzyl)-6-(D-ribitylimino)-5,6-dihydrouracil => 7,8-didemethyl-8-hydroxy-5-deazariboflavin + 5'-deoxyadenosine + L-methionine + ammonium + H+ (EC 4.3.1.32; RXN-19230)
   enzyme: 7,8-didemethyl-8-hydroxy-5-deazariboflavin synthase [Methanocaldococcus jannaschii], encoded by cofG (MJ0446)
   enzyme: 7,8-didemethyl-8-hydroxy-5-deazariboflavin synthase [Mycobacterium bovis], encoded by fbiC (BQ2027_MB1206)
   enzyme: 7,8-didemethyl-8-hydroxy-5-deazariboflavin synthase [Mycetohabitans rhizoxinica], encoded by fbiC (E5ASS1)
3. phosphoenolpyruvate + GTP + H+ => enolpyruvoyl-2-diphospho-5'-guanosine + diphosphate (EC 2.7.7.105; RXN-8077)
   enzyme: phosphoenolpyruvate guanylyltransferase [Mycobacterium tuberculosis], encoded by fbiD (Rv2983)
   enzyme: phosphoenolpyruvate guanylyltransferase [Methanocaldococcus jannaschii], encoded by cofC (MJ0887); activated by Mg2+ (allosteric)
4. enolpyruvoyl-2-diphospho-5'-guanosine + 7,8-didemethyl-8-hydroxy-5-deazariboflavin => dehydro factor 420-0 + GMP + H+ (EC 2.7.8.28; RXN-8078)
   enzyme: phosphoenolpyruvate transferase [Mycobacterium tuberculosis], encoded by fbiA (Rv3261)
   enzyme: phosphoenolpyruvate transferase transferase [Methanocaldococcus jannaschii], encoded by cofD (MJ1256); activated by Mg2+ (allosteric)
   follows step 2
5. dehydro factor 420-0 + FMNH2 => oxidized factor 420-0 + FMN + H+ (EC 1.3.8.17; RXN-20703)
   enzyme: dehydro coenzyme F420-0 reductase [Mycobacterium tuberculosis], encoded by fbiB (Rv3262); located in cytosol, inner membrane (sensu Actinobacteria)
6. 5,10-methylene-tetrahydromethanopterin + an oxidized factor 420 + H+ <=> 5,10-methenyltetrahydromethanopterin + a reduced factor 420 (EC 1.5.98.1; 1.5.99.9-RXN)
   enzyme: F420-dependent methylene-H4MPT dehydrogenase, gene not recorded (protein Mtd)
   enzyme: F420-dependent methylene-H4SPT dehydrogenase, gene not recorded (protein Mtd); cofactors: oxidized factor 420-2; inhibited by cibacron blue 3GA (competitive)
   enzyme: F420-dependent methylene-H4MPT dehydrogenase [Methanothermobacter thermautotrophicus], encoded by mtd

Genes (9): cofH, fbiC, cofG, fbiD, cofC, fbiA, cofD, fbiB, mtd

Identifier: PWY-5198
Synonyms: F420 biosynthesis II; coenzyme F420 biosynthesis II
Pathway class: Factor 420 Biosynthesis
Expected taxonomic range: Actinobacteria; Cyanobacteriota
Key reactions: phosphoenolpyruvate guanylyltransferase
